Subunit: GTF3C1
Organism: Homo sapiens

Complexes listed under this subunit:
GTF3C1 x2, GTF3C2 x2, GTF3C4 x2 [PDB; PDB:8clj, PDB:8cll, PDB:8cli]